Type: chemical
Organism: Homo sapiens

Targets:
1. [this chemical] down-regulates JNK (protein family) by chemical inhibition. PMID 18922779
2. [this chemical] down-regulates MAPK10 by chemical inhibition. PMID 18922779
3. [this chemical] down-regulates MAPK8 by chemical inhibition. PMID 18922779
4. [this chemical] down-regulates MAPK9 by chemical inhibition. PMID 18922779

Regulator: 4-(2,3-dihydro-1,4-benzodioxin-6-yl)-3-[(5-nitro-2-thiazolyl)thio]-1H-1,2,4-triazol-5-one
Identifier: CHEBI:94732